SNRPD1 (Homo sapiens): relations recorded in Comparative Toxicogenomics Database
This database curates links between chemicals and genes. Its gene-to-gene pairs are inferred by rule, often only because both genes are linked to the same chemical, so the cited papers may not show a direct effect.

SNRPD1 has its expression controlled by FGF2 [PMID 37664457]; INS [PMID 28628672].
SNRPD1 has its state changed by AQP7 [PMID 11972053, 32406909]; AQP9 [PMID 11972053, 19341753, 32406909]; AS3MT [PMID 28537708, 32406909]; CTSL [PMID 23968587, 32406909]; GSTO1 [PMID 16930657, 32406909]; PNP [PMID 12928150, 19248796, 32406909]; SLCO1B1 [PMID 16479312, 32406909].
SNRPD1 is affected by 2,4-dibromophenyl 2,4,6-tribromophenyl ether [PMID 31675489]; 3-isobutyl-1-methyl-7H-xanthine [PMID 28628672]; Bisphenol B [PMID 34186270]; Copper [PMID 20971185]; Lactic Acid [PMID 30851411]; N-methyl-4-phenylpyridinium [PMID 24806433]; Yessotoxin [PMID 30679557]; afimoxifene [PMID 21233418]; all-trans-retinoic acid [PMID 21934132]; arsenite(3-) [PMID 32406909]; benzo[a]pyrene [PMID 20498004, 22228805, 27901495]; benzo[a]pyrene diol epoxide I [PMID 20382639]; bisphenol A [PMID 29275510, 33221593, 37567409, 37664457]; bisphenol F [PMID 28628672]; cisplatin [PMID 21858171, 27392435, 27594783]; copper(II) sulfate [PMID 19549813]; coumestrol [PMID 19167446]; dexamethasone [PMID 28628672]; dicrotophos [PMID 28302478]; estrogen [PMID 21233418]; ethyl methanesulfonate [PMID 23649840]; formaldehyde [PMID 23649840]; hydrogen peroxide [PMID 20044591]; indometacin [PMID 28628672]; ivermectin [PMID 32959892].
SNRPD1 is affected by menadione [PMID 20044591]; methyl methanesulfonate [PMID 23649840]; piroxicam [PMID 21858171]; ribonucleotide; sodium arsenite [PMID 28595984, 29361514, 34032870]; sunitinib [PMID 31533062]; torkinib [PMID 30679557]; tunicamycin [PMID 22378314]; vorinostat [PMID 27188386].
SNRPD1 is in a complex with G3BP1 [PMID 17620012].